PRKCB: pathway-derived functional interactions
Reactome functional interaction network. Organism: Homo sapiens.

- PRKCB acts on [activation, catalysis] ADAM17, CHUK, IKBKB.
- PRKCB acts on [activation, predicted] MARCKS.
- PRKCB acts on [activation, same reaction] HRAS, MAPK3.
- PRKCB acts on [activation] ADAM12, BCAR1, BRAF, CABIN1, CRK, CSK, DECR, EGF, ELK1, GNAS, GNGT1, IKBKG, JAK2, MAPK1, MAPK8, NFE2L2, NFKBIA, NOS1, PLD1, PLD2, PPP1R14A, PTK2B, RAF1, RELA, RPS6KB1, SRC, STAT5A, TBXA2R.
- PRKCB acts on [catalysis] AP2A1, AP2A2, AP2B1, AP2M1, AP2S1, CARD11, EMD, GRIA1, GRIA2, GRIA3, GRIA4, GRIN1, GRIN2A, GRIN2B, GRIN2C, GRIN2D, GRIN3A, GRIP1, GRIP2, NCF1, NCF2, NCF4, PICK1, PIN1, SPHK1, STX4, STXBP3.
- PRKCB is acted on by [activation] HER2, IL2, IL2RB, IL2RG, JAK1, JAK3, LCK, NRG2, NRG3, NRG4, PDK2.
- PRKCB is acted on by [catalysis] CHRM1, CHRM2, CHRM3, CHRM4, CHRM5, PDPK1, RIPK1, TRADD, TRAF2.
- PRKCB is acted on by [expression control] BATF, BHLHE40, CEBPB, CTCF, E2F6, EP300, ESRRA, FOSL2, FOXA1, FOXA2, HDAC2, HEY1, HNF4A, HNF4G, JUN, JUND, MAFF, MAFK, MYC, POU2F1, RAD21, RFX5, RXRA, SP1, TBP, TCF12, TCF7L2, TFAP2A, USF1, USF2, ZBTB33.
- PRKCB is functionally linked, without direction, to [same reaction] KRAS, MAP2K4, NRAS, PRKG1.
- PRKCB is inhibited by (-) [inhibition] INPP5D.